Glycine biosynthesis in Korarchaeum cryptofilum (strain OPF8)

Class: Amino-acid biosynthesis

Sub-pathway: glycine from L-serine
Step 1 of 1: Serine hydroxymethyltransferase, gene glyA (Kcr_0992), UniProt B1L5K9, EC 2.1.2.-
  Cofactors: pyridoxal 5'-phosphate
  Location: Cytoplasm
  Function: Catalyzes the reversible interconversion of serine and glycine with a modified folate serving as the one-carbon carrier. Also exhibits a pteridine-independent aldolase activity toward beta-hydroxyamino acids, producing glycine and aldehydes, via a retro-aldol mechanism.
  Evidence for the pathway: by sequence model
